# HOXC6
Type: protein
Organism: Homo sapiens
Identifier: P09630
Protein name: Homeobox protein Hox-C6

Curated causal relations that act on it:
HMGB1 (High mobility group protein B1) up-regulates the activity of HOXC6 by binding.
  Evidence (PMID 8890171; in vitro): We show that HMG1 interacts with proteins encoded by the HOX gene family by establishing protein-protein contacts between the HMG box domains and the HOX homeodomain. The functional role of these interactions was studied using the transcriptional activity of the human HOXD9 protein as a model. HMG1 enhances, in a dose-dependent fashion, the sequence-specific DNA binding activity in vitro, and the transcriptional activation in a co-transfection assay in vivo, of the HOXD9 protein.

KDM6A (Lysine-specific demethylase 6A) increases the expression of HOXC6 by transcriptional regulation.
  Evidence (PMID 24561908; Homo sapiens): Evidence for direct involvement of UTX in regulation of HOX gene activity was demonstrated through UTX knockdown experiments in HEK293T cells in which loss of UTX induced transcriptional repression of HOXA and HOXC clusters.